sinapoyl-CoA:D-glucarate O-sinapoyltransferase
KEGG reaction R02899

Equation
Sinapoyl-CoA + D-Glucarate <=> CoA + O-Sinapoylglucarate

Compounds
  CoA (C00010, C21H36N7O16P3S)
  Sinapoyl-CoA (C00411, C32H46N7O20P3S)
  D-Glucarate (C00818, C6H10O8)
  O-Sinapoylglucarate (C02866)

Substrate-product pairs
  CoA / Sinapoyl-CoA (RC00004)

Enzymes
  glucarate O-hydroxycinnamoyltransferase (EC 2.3.1.131)

Cross-references
  RHEA: 23311
